Text mining of the figure suggests these Homo sapiens genes: HRAS, RASSF1, CDKN1A, ARAF, CDKN2A, E2F2, CCND1, MAPK1, RB1, MYC, GDF5, BMPR1A, E2F5, SMAD5, SMAD1, EP300, SMAD7, SMURF2, SMURF1, ID4, PPP2R2C, INHBB, INHBA, COMP, INHBE

Caption: Multilevel factors cooperatively perturb pathways. (A) Bladder cancer pathway and (B) TGF-β signaling pathway, which are enriched in the combination of molecules in all three dimensions, but not in each dimension. In both subfigures, molecules in this module participating in the corresponding pathways include those from the gene expression dimension (in green), DNA methylation dimension (red), miRNA expression dimension (blue) and miRNA targets (white).
Paper: Discovery of multi-dimensional modules by integrative analysis of cancer genomic data. Shihua Zhang, et al. Nucleic Acids Res. 2012 Oct;40(19):9379-9391. PMC3479191, F5
Pathway figure: Multilevel factors cooperatively perturb pathways
